Pathway figure: Difluoromethylornithine (DFMO) and AMXT 1501 inhibit capsule biosynthesis in pneumococci
Paper: Difluoromethylornithine (DFMO) and AMXT 1501 inhibit capsule biosynthesis in pneumococci. Moses B. Ayoola, et al. Sci Rep. 2022;12:11804. PMC9276676, F5

Caption: DFMO impacts polyamine synthesis, carbohydrate metabolism, capsule biosynthesis, and oxidative stress responses in pneumococci. Significant accumulation of metabolites is shown in blue, depletion is shown in red, while black represents no detected change. Multi-step reactions are represented by a broken arrow. DFMO treatment inhibits agmatine, cadaverine, putrescine and spermidine synthesis. UDP-Galactose production via Leloir pathway is inhibited. Impaired glycolytic pathway activity results in reduced glucosamine 6-phosphate (GlcN6P) and ultimately UDP-N-acetylglucosamine (UDP-GlcNAc), a precursor for sugars in serotype 4 CPS repeat unit (open oval). Altered UDP-GlcNAc also impacts UDP-N-acetylmuramic acid (UDP-MurNAc) availability for peptidoglycan assembly (open rectangle) which is the site of attachment of capsule. Redirection of glucose via glucose 6-phosphate from glycolytic pathway to pentose phosphate pathway, and subsequent increase in NADPH and 5-phospho-α-d-ribose 1-diphosphate (PRPP) are consistent with increased oxidative stress response and repair in DFMO treated cells.
